MNXR138170: Chitobiose transport via PEP:Pyr PTS (periplasm)

Reaction: pyruvate (MNXM23) [side 1] + diacetylchitobiose-6'-phosphate (MNXM726813) [side 1] = N,N'-diacetylchitobiose (MNXM722863) [side 2] + phosphoenolpyruvate (MNXM73) [side 1]
Not balanced or not checked. Transport between compartments.
Compounds:
- pyruvate (MNXM23; chebi:15361), C3H3O3, charge -1, SMILES CC(=O)C(=O)[O-]
- diacetylchitobiose-6'-phosphate (MNXM726813; chebi:64883), C16H27N2O14P, charge -2, SMILES CC(=O)N[C@H]1[C@H](O[C@H]2[C@H](O)[C@@H](NC(C)=O)C(O)O[C@@H]2CO)O[C@H](COP(=O)([O-])[O-])[C@@H](O)[C@@H]1O
- N,N'-diacetylchitobiose (MNXM722863; biggM:chtbs)
- phosphoenolpyruvate (MNXM73; chebi:58702), C3H2O6P, charge -3, SMILES C=C(OP(=O)([O-])[O-])C(=O)[O-]

The same reaction in each source database:
- BiGG CHTBSptspp (Chitobiose transport via PEP:Pyr PTS (periplasm)): Diacetylchitobiose-6-phosphate [cytosol] + Pyruvate [cytosol] = Phosphoenolpyruvate [cytosol] + N,N'-diacetylchitobiose [periplasm]
